Reaction: dCTP + 1,2-Diacyl-sn-glycerol 3-phosphate <-> Diphosphate + dCDPdiacylglycerol (SABIO-RK)

Bacillus subtilis: phosphatidate cytidylyltransferase (EC 2.7.7.41).
  1,2-Diacyl-sn-glycerol 3-phosphate + dCTP => dCDPdiacylglycerol + Diphosphate; rate law Ping Pong; pH 7.5, 25 °C; concentration(1,2-Diacyl-sn-glycerol 3-phosphate) 0.0006 M, concentration(K+) 0.1 M, concentration(unknown compound) 0.375 mg/ml, concentration(Mg2+) 0.006 M, Km(dCTP) 0.00026 M